Ortholog: BEN domain-containing protein 2
KEGG ortholog K27846
Symbol: BEND2

Functional classification
  KEGG Orthology (KO) > Brite Hierarchies > Protein families: signaling and cellular processes > Domain-containing proteins not elsewhere classified
  Domain-containing proteins not elsewhere classified > Other domain-containing proteins > BEN domain-containing proteins

Genes in model organisms
  Homo sapiens (human): BEND2
  Mus musculus (house mouse): Bend2
  Rattus norvegicus (rat): Bend2
  Danio rerio (zebrafish): si:zfos-905g2.1, zgc:113423

References
  Yamasaki K et al. Spinal cord astroblastoma with an EWSR1-BEND2 fusion classified as a high-grade neuroepithelial tumour with MN1 alteration. Neuropathol Appl Neurobiol 46:190-193 (2020) doi:10.1111/nan.12593
  Ma L et al. Identification and characterization of BEND2 as a key regulator of meiosis during mouse spermatogenesis. Sci Adv 8:eabn1606 (2022) doi:10.1126/sciadv.abn1606
